Curated chemical-gene interactions, Comparative Toxicogenomics Database (part 10 of 12)
Organism: Homo sapiens

- [the compound results in increased abundance of Air Pollutants] which results in decreased expression of RPL35A mRNA (PMID 38245732)
- [the compound results in increased abundance of Air Pollutants] which results in decreased expression of RPL36 mRNA (PMID 38245732)
- [the compound results in increased abundance of Air Pollutants] which results in decreased expression of RPL36A mRNA (PMID 38245732)
- [the compound results in increased abundance of Air Pollutants] which results in decreased expression of RPL39 mRNA (PMID 38245732)
- [the compound results in increased abundance of Air Pollutants] which results in decreased expression of RPL41 mRNA (PMID 38245732)
- [the compound results in increased abundance of Air Pollutants] which results in decreased expression of RPL7L1 mRNA (PMID 38245732)
- [the compound results in increased abundance of Air Pollutants] which results in decreased expression of RPL9 mRNA (PMID 38245732)
- [the compound results in increased abundance of Air Pollutants] which results in decreased expression of RPLP2 mRNA (PMID 38245732)
- [the compound results in increased abundance of Air Pollutants] which results in decreased expression of RPP25L mRNA (PMID 38245732)
- [[Coal results in increased abundance of the compound] which results in increased abundance of Air Pollutants] which results in decreased expression of RPP38 mRNA (PMID 26468118)
- [the compound results in increased abundance of Air Pollutants] which results in decreased expression of RPS15A mRNA (PMID 38245732)
- [the compound results in increased abundance of Air Pollutants] which results in decreased expression of RPS21 mRNA (PMID 38245732)
- [the compound results in increased abundance of Air Pollutants] which results in decreased expression of RPS23 mRNA (PMID 38245732)
- [the compound results in increased abundance of Air Pollutants] which results in decreased expression of RPS27A mRNA (PMID 38245732)
- [the compound results in increased abundance of Air Pollutants] which results in decreased expression of RPS27L mRNA (PMID 38245732)
- [the compound results in increased abundance of Air Pollutants] which results in decreased expression of RPS28 mRNA (PMID 38245732)
- [the compound results in increased abundance of Air Pollutants] which results in decreased expression of RPS29 mRNA (PMID 38245732)
- [the compound results in increased abundance of Air Pollutants] which results in decreased expression of RPS4Y1 mRNA (PMID 38245732)
- [the compound results in increased abundance of Air Pollutants] which results in decreased expression of RPS7 mRNA (PMID 38245732)
- [the compound results in increased abundance of Air Pollutants] which results in increased expression of RRAD mRNA (PMID 38245732)
- [the compound results in increased abundance of Air Pollutants] which results in decreased expression of RRP1 mRNA (PMID 38245732)
- [the compound results in increased abundance of Air Pollutants] which results in increased expression of RRP7A mRNA (PMID 38245732)
- [the compound results in increased abundance of Air Pollutants] which results in decreased expression of RSAD2 mRNA (PMID 38245732)
- [the compound results in increased abundance of Air Pollutants] which results in increased expression of RSPH1 mRNA (PMID 38245732)
- [the compound results in increased abundance of Air Pollutants] which results in increased expression of RSPH10B mRNA (PMID 38245732)
- [the compound results in increased abundance of Air Pollutants] which results in increased expression of RSPH14 mRNA (PMID 38245732)
- [the compound results in increased abundance of Air Pollutants] which results in increased expression of RSPH4A mRNA (PMID 38245732)
- [the compound results in increased abundance of Air Pollutants] which results in increased expression of RSPH9 mRNA (PMID 38245732)
- [the compound results in increased abundance of Air Pollutants] which results in increased expression of RUVBL2 mRNA (PMID 38245732)
- Decitabine inhibits the reaction [the compound results in decreased expression of RXFP2 mRNA] (PMID 21095227)
- Decitabine inhibits the reaction [the compound results in decreased expression of RXRB mRNA] (PMID 21095227)
- Decitabine inhibits the reaction [the compound results in decreased expression of RYR1 mRNA] (PMID 21095227)
- [the compound results in increased abundance of Air Pollutants] which results in decreased expression of S100A13 mRNA (PMID 38245732)
- [the compound results in increased abundance of Air Pollutants] which results in decreased expression of S100A2 mRNA (PMID 38245732)
- [the compound results in increased abundance of Air Pollutants] which results in decreased expression of S100A6 mRNA (PMID 38245732)
- [the compound results in increased abundance of Air Pollutants] which results in decreased expression of S100A7 mRNA (PMID 38245732)
- [the compound results in increased abundance of Air Pollutants] which results in decreased expression of S100A8 mRNA (PMID 38245732)
- [the compound results in increased abundance of Air Pollutants] which results in decreased expression of S100A9 mRNA (PMID 38245732)
- Decitabine inhibits the reaction [the compound results in decreased expression of S100P mRNA] (PMID 21095227)
- [the compound results in increased abundance of Air Pollutants] which results in decreased expression of SAA1 mRNA (PMID 38245732)
- [the compound results in increased abundance of Air Pollutants] which results in decreased expression of SAA2 mRNA (PMID 38245732)
- [the compound results in increased abundance of Air Pollutants] which results in increased expression of SAMD12 mRNA (PMID 38245732)
- [the compound results in increased abundance of Air Pollutants] which results in increased expression of SAMD15 mRNA (PMID 38245732)
- [the compound results in increased abundance of Air Pollutants] which results in decreased expression of SAMD4A mRNA (PMID 38245732)
- [[Coal results in increased abundance of the compound] which results in increased abundance of Air Pollutants] which results in decreased expression of SAMD9L mRNA (PMID 26468118)
- [the compound results in increased abundance of Air Pollutants] which results in increased expression of SAXO2 mRNA (PMID 38245732)
- [the compound results in increased abundance of Air Pollutants] which results in increased expression of SAXO4 mRNA (PMID 38245732)
- [the compound results in increased abundance of Air Pollutants] which results in decreased expression of SBF2 mRNA (PMID 38245732)
- [[Coal results in increased abundance of the compound] which results in increased abundance of Air Pollutants] which results in increased expression of SBSPON mRNA (PMID 26468118)
- [the compound results in increased abundance of Air Pollutants] which results in increased expression of SCAMP4 mRNA (PMID 38245732)
- Resveratrol inhibits the reaction [the compound analog results in decreased expression of SCARB1 protein] (PMID 24423486)
- [the compound results in increased abundance of Air Pollutants] which results in increased expression of SCARNA9 mRNA (PMID 38245732)
- [the compound results in increased abundance of Air Pollutants] which results in increased expression of SCGB2A1 mRNA (PMID 38245732)
- [the compound results in increased abundance of Air Pollutants] which results in decreased expression of SCGB3A1 mRNA (PMID 38245732)
- Decitabine inhibits the reaction [the compound results in decreased expression of SCLY mRNA] (PMID 21095227)
- [[Coal results in increased abundance of the compound] which results in increased abundance of Air Pollutants] which results in decreased expression of SCML1 mRNA (PMID 26468118)
- [[Coal results in increased abundance of the compound] which results in increased abundance of Air Pollutants] which results in increased expression of SCML2 mRNA (PMID 26468118)
- [[Coal results in increased abundance of the compound] which results in increased abundance of Air Pollutants] which results in decreased expression of SCO1 mRNA (PMID 26468118)
- [the compound results in increased abundance of Air Pollutants] which results in decreased expression of SCOC mRNA (PMID 38245732)
- [the compound results in increased abundance of Air Pollutants] which results in increased expression of SDCBP2 mRNA (PMID 38245732)
- [the compound results in increased abundance of Air Pollutants] which results in decreased expression of SDR39U1 mRNA (PMID 38245732)
- [the compound results in increased abundance of Air Pollutants] which results in decreased expression of SEC14L2 mRNA (PMID 38245732)
- [the compound results in increased abundance of Air Pollutants] which results in decreased expression of SEC24A mRNA (PMID 38245732)
- [the compound results in increased abundance of Air Pollutants] which results in decreased expression of SEC24C mRNA (PMID 38245732)
- [the compound results in increased abundance of Air Pollutants] which results in increased expression of SEC61A1 mRNA (PMID 38245732)
- [the compound results in increased abundance of Air Pollutants] which results in decreased expression of SEC61G mRNA (PMID 38245732)
- 1,10-phenanthroline affects the reaction [the compound results in increased expression of SELE protein] (PMID 15560890)
- SIRT4 protein inhibits the reaction [the compound analog results in increased expression of SELE mRNA] (PMID 24603126)
- SIRT4 protein inhibits the reaction [the compound analog results in increased expression of SELE protein] (PMID 24603126)
- [the compound results in increased abundance of Air Pollutants] which results in increased expression of SELENOF mRNA (PMID 38245732)
- [the compound results in increased abundance of Air Pollutants] which results in decreased expression of SELENOP mRNA (PMID 38245732)
- [the compound results in increased abundance of Air Pollutants] which results in decreased expression of SELENOT mRNA (PMID 38245732)
- [the compound results in increased abundance of Air Pollutants] which results in decreased expression of SEMA3C mRNA (PMID 38245732)
- [the compound results in increased abundance of Air Pollutants] which results in decreased expression of SEMA5A mRNA (PMID 38245732)
- [the compound results in increased abundance of Air Pollutants] which results in decreased expression of SENP6 mRNA (PMID 38245732)
- [the compound results in increased abundance of Air Pollutants] which results in increased expression of SEPTIN5 mRNA (PMID 38245732)
- [the compound results in increased abundance of Air Pollutants] which results in decreased expression of SERINC1 mRNA (PMID 38245732)
- [the compound results in increased abundance of Air Pollutants] which results in decreased expression of SERPINA3 mRNA (PMID 38245732)
- [the compound results in increased abundance of Air Pollutants] which results in decreased expression of SERPINB1 mRNA (PMID 38245732)
- [the compound results in increased abundance of Air Pollutants] which results in decreased expression of SERPINB7 mRNA (PMID 38245732)
- [the compound results in increased abundance of Air Pollutants] which results in increased expression of SF3B2 mRNA (PMID 38245732)
- [the compound results in increased abundance of Air Pollutants] which results in increased expression of SF3B4 mRNA (PMID 38245732)
- [the compound results in increased abundance of Air Pollutants] which results in decreased expression of SFN mRNA (PMID 38245732)
- [the compound results in increased abundance of Air Pollutants] which results in increased expression of SGO1 mRNA (PMID 38245732)
- [the compound results in increased abundance of Air Pollutants] which results in increased expression of SGPL1 mRNA (PMID 38245732)
- [the compound results in increased abundance of Air Pollutants] which results in increased expression of SGSM3 mRNA (PMID 38245732)
- [the compound results in increased abundance of Air Pollutants] which results in decreased expression of SHC4 mRNA (PMID 38245732)
- [the compound results in increased abundance of Air Pollutants] which results in increased expression of SHISA8 mRNA (PMID 38245732)
- [the compound results in increased abundance of Air Pollutants] which results in decreased expression of SHKBP1 mRNA (PMID 38245732)
- [the compound results in increased abundance of Air Pollutants] which results in decreased expression of SHOC1 mRNA (PMID 38245732)
- [[Coal results in increased abundance of the compound] which results in increased abundance of Air Pollutants] which results in decreased expression of SHTN1 mRNA (PMID 26468118)
- [the compound results in increased abundance of Air Pollutants] which results in decreased expression of SIKE1 mRNA (PMID 38245732)
- [[Coal results in increased abundance of the compound] which results in increased abundance of Air Pollutants] which results in increased expression of SIM1 mRNA (PMID 26468118)
- SIRT4 protein inhibits the reaction [the compound analog results in increased expression of VCAM1 mRNA] (PMID 24603126)
- SIRT4 protein inhibits the reaction [the compound analog results in increased expression of VCAM1 protein] (PMID 24603126)
- SIRT4 protein inhibits the reaction [the compound analog results in increased secretion of TNF protein] (PMID 24603126)
- [the compound results in increased abundance of Air Pollutants] which results in decreased expression of SLC16A7 mRNA (PMID 38245732)
- Decitabine inhibits the reaction [the compound results in decreased expression of SLC24A3 mRNA] (PMID 21095227)
- [the compound results in increased abundance of Air Pollutants] which results in increased expression of SLC25A14 mRNA (PMID 38245732)
- SLC26A9 affects the reaction [the compound results in increased expression of SPDEF mRNA] (PMID 35072516)
- [[Coal results in increased abundance of the compound] which results in increased abundance of Air Pollutants] which results in increased expression of SLC2A14 mRNA (PMID 26468118)
- [[Coal results in increased abundance of the compound] which results in increased abundance of Air Pollutants] which results in increased expression of SLC2A3 mRNA (PMID 26468118)
- [[Coal results in increased abundance of the compound] which results in increased abundance of Air Pollutants] which results in decreased expression of SLC30A4 mRNA (PMID 26468118)
- [the compound results in increased abundance of Air Pollutants] which results in decreased expression of SLC34A2 mRNA (PMID 38245732)
- [the compound results in increased abundance of Air Pollutants] which results in decreased expression of SLC35B1 mRNA (PMID 38245732)
- [the compound results in increased abundance of Air Pollutants] which results in increased expression of SLC35E4 mRNA (PMID 38245732)
- [[Coal results in increased abundance of the compound] which results in increased abundance of Air Pollutants] which results in decreased expression of SLC35F2 mRNA (PMID 26468118)
- [the compound results in increased abundance of Air Pollutants] which results in decreased expression of SLC35F2 mRNA (PMID 38245732)
- Decitabine inhibits the reaction [the compound results in decreased expression of SLC37A4 mRNA] (PMID 21095227)
- [the compound results in increased abundance of Air Pollutants] which results in decreased expression of SLC38A2 mRNA (PMID 38245732)
- [the compound results in increased abundance of Air Pollutants] which results in increased expression of SLC3A2 mRNA (PMID 38245732)
- [the compound results in increased abundance of Air Pollutants] which results in increased expression of SLC44A1 mRNA (PMID 38245732)
- [the compound results in increased abundance of Air Pollutants] which results in increased expression of SLC44A4 mRNA (PMID 38245732)
- [the compound results in increased abundance of Air Pollutants] which results in increased expression of SLC4A11 mRNA (PMID 38245732)
- [the compound results in increased abundance of Air Pollutants] which results in increased expression of SLC51B mRNA (PMID 38245732)
- [the compound results in increased abundance of Air Pollutants] which results in decreased expression of SLC5A5 mRNA (PMID 38245732)
- [the compound results in increased abundance of Air Pollutants] which results in increased expression of SLC5A8 mRNA (PMID 38245732)
- [the compound results in increased abundance of Air Pollutants] which results in increased expression of SLC67A1 mRNA (PMID 38245732)
- [the compound results in increased abundance of Air Pollutants] which results in increased expression of SLC7A11 mRNA (PMID 38245732)
- [the compound results in increased abundance of Air Pollutants] which results in increased expression of SLF1 mRNA (PMID 38245732)
- [the compound results in increased abundance of Air Pollutants] which results in decreased expression of SLPI mRNA (PMID 38245732)
- [the compound results in increased abundance of Air Pollutants] which results in decreased expression of SLURP2 mRNA (PMID 38245732)
- [the compound results in increased abundance of Air Pollutants] which results in increased expression of SLX1A-SULT1A3 mRNA (PMID 38245732)
- [the compound results in increased abundance of Air Pollutants] which results in increased expression of SLX1B mRNA (PMID 38245732)
- [the compound results in increased abundance of Air Pollutants] which results in increased expression of SMARCA4 mRNA (PMID 38245732)
- [[Coal results in increased abundance of the compound] which results in increased abundance of Air Pollutants] which results in decreased expression of SMC4 mRNA (PMID 26468118)
- [the compound results in increased abundance of Air Pollutants] which results in increased expression of SMG8 mRNA (PMID 38245732)
- [the compound results in increased abundance of Air Pollutants] which results in decreased expression of SMG9 mRNA (PMID 38245732)
- [the compound results in increased abundance of Air Pollutants] which results in decreased expression of SMIM1 mRNA (PMID 38245732)
- [the compound results in increased abundance of Air Pollutants] which results in decreased expression of SMIM10L3 mRNA (PMID 38245732)
- [the compound results in increased abundance of Air Pollutants] which results in increased expression of SMIM22 mRNA (PMID 38245732)
- [the compound results in increased abundance of Air Pollutants] which results in decreased expression of SMIM30 mRNA (PMID 38245732)
- [the compound results in increased abundance of Air Pollutants] which results in increased expression of SMIM41 mRNA (PMID 38245732)
- [the compound results in increased abundance of Air Pollutants] which results in increased expression of SMIM5 mRNA (PMID 38245732)
- [the compound results in increased abundance of Air Pollutants] which results in increased expression of SMKR1 mRNA (PMID 38245732)
- [the compound results in increased abundance of Air Pollutants] which results in decreased expression of SMN1 mRNA (PMID 38245732)
- [the compound results in increased abundance of Air Pollutants] which results in increased expression of SMPD2 mRNA (PMID 38245732)
- [the compound results in increased abundance of Air Pollutants] which results in decreased expression of SMURF2 mRNA (PMID 38245732)
- [the compound results in increased abundance of Air Pollutants] which results in decreased expression of SNAP23 mRNA (PMID 38245732)
- [the compound results in increased abundance of Air Pollutants] which results in increased expression of SNCA mRNA (PMID 38245732)
- [[Coal results in increased abundance of the compound] which results in increased abundance of Air Pollutants] which results in increased expression of SNHG11 mRNA (PMID 26468118)
- [the compound results in increased abundance of Air Pollutants] which results in decreased expression of SNHG5 mRNA (PMID 38245732)
- [[Coal results in increased abundance of the compound] which results in increased abundance of Air Pollutants] which results in increased expression of SNORA57 mRNA (PMID 26468118)
- [[Coal results in increased abundance of the compound] which results in increased abundance of Air Pollutants] which results in increased expression of SNORD116-28 mRNA (PMID 26468118)
- [[Coal results in increased abundance of the compound] which results in increased abundance of Air Pollutants] which results in decreased expression of SNRPA mRNA (PMID 26468118)
- [the compound results in increased abundance of Air Pollutants] which results in increased expression of SNRPA mRNA (PMID 38245732)
- [the compound results in increased abundance of Air Pollutants] which results in increased expression of SNRPA1 mRNA (PMID 38245732)
- [the compound results in increased abundance of Air Pollutants] which results in decreased expression of SNRPB2 mRNA (PMID 38245732)
- [the compound results in increased abundance of Air Pollutants] which results in increased expression of SNTN mRNA (PMID 38245732)
- Decitabine inhibits the reaction [the compound results in decreased expression of SNX22 mRNA] (PMID 21095227)
- [the compound results in increased abundance of Air Pollutants] which results in decreased expression of SNX6 mRNA (PMID 38245732)
- Decitabine inhibits the reaction [the compound results in decreased expression of SORBS1 mRNA] (PMID 21095227)
- [the compound results in increased abundance of Air Pollutants] which results in decreased expression of SOWAHC mRNA (PMID 38245732)
- Decitabine inhibits the reaction [the compound results in decreased expression of SOX15 mRNA] (PMID 21095227)
- Decitabine inhibits the reaction [the compound results in decreased expression of SOX4 mRNA] (PMID 21095227)
- [the compound results in increased abundance of Air Pollutants] which results in increased expression of SPA17 mRNA (PMID 38245732)
- [the compound results in increased abundance of Air Pollutants] which results in increased expression of SPACA9 mRNA (PMID 38245732)
- [the compound results in increased abundance of Air Pollutants] which results in increased expression of SPAG1 mRNA (PMID 38245732)
- [the compound results in increased abundance of Air Pollutants] which results in increased expression of SPAG17 mRNA (PMID 38245732)
- [the compound results in increased abundance of Air Pollutants] which results in decreased expression of SPAG4 mRNA (PMID 38245732)
- [the compound results in increased abundance of Air Pollutants] which results in increased expression of SPAG5 mRNA (PMID 38245732)
- [[Coal results in increased abundance of the compound] which results in increased abundance of Air Pollutants] which results in increased expression of SPAG6 mRNA (PMID 26468118)
- [the compound results in increased abundance of Air Pollutants] which results in increased expression of SPAG6 mRNA (PMID 38245732)
- [the compound results in increased abundance of Air Pollutants] which results in increased expression of SPAG8 mRNA (PMID 38245732)
- [the compound results in increased abundance of Air Pollutants] which results in increased expression of SPATA17 mRNA (PMID 38245732)
- [the compound results in increased abundance of Air Pollutants] which results in increased expression of SPATA18 mRNA (PMID 38245732)
- [the compound results in increased abundance of Air Pollutants] which results in increased expression of SPATA33 mRNA (PMID 38245732)
- [the compound results in increased abundance of Air Pollutants] which results in increased expression of SPATA4 mRNA (PMID 38245732)
- [the compound results in increased abundance of Air Pollutants] which results in increased expression of SPATA6 mRNA (PMID 38245732)
- [the compound results in increased abundance of Air Pollutants] which results in increased expression of SPATS1 mRNA (PMID 38245732)
- [[Coal results in increased abundance of the compound] which results in increased abundance of Air Pollutants] which results in decreased expression of SPATS2L mRNA (PMID 26468118)
- [the compound results in increased abundance of Air Pollutants] which results in increased expression of SPDEF mRNA (PMID 38245732)
- [[Coal results in increased abundance of the compound] which results in increased abundance of Air Pollutants] which results in decreased expression of SPDL1 mRNA (PMID 26468118)
- [the compound results in increased abundance of Air Pollutants] which results in increased expression of SPEF1 mRNA (PMID 38245732)
- [the compound results in increased abundance of Air Pollutants] which results in increased expression of SPEF2 mRNA (PMID 38245732)
- Decitabine inhibits the reaction [the compound results in decreased expression of SPINT2 mRNA] (PMID 21095227)
- [the compound results in increased abundance of Air Pollutants] which results in increased expression of SPMIP6 mRNA (PMID 38245732)
- [the compound results in increased abundance of Air Pollutants] which results in decreased expression of SPOCK1 mRNA (PMID 38245732)
- [the compound results in increased abundance of Air Pollutants] which results in decreased expression of SPOCK3 mRNA (PMID 38245732)
- [the compound results in increased abundance of Air Pollutants] which results in increased expression of SPON2 mRNA (PMID 38245732)
- Decitabine inhibits the reaction [the compound results in decreased expression of SPTBN1 mRNA] (PMID 21095227)
- [the compound results in increased abundance of Air Pollutants] which results in decreased expression of SPTSSA mRNA (PMID 38245732)
- [[Coal results in increased abundance of the compound] which results in increased abundance of Air Pollutants] which results in decreased expression of SPTSSB mRNA (PMID 26468118)
- [the compound results in increased abundance of Air Pollutants] which results in increased expression of SPTSSB mRNA (PMID 38245732)
- [the compound results in increased abundance of Air Pollutants] which results in increased expression of SQLE mRNA (PMID 38245732)
- [the compound results in increased abundance of Air Pollutants] which results in decreased expression of SRGAP2B mRNA (PMID 38245732)
- [the compound results in increased abundance of Air Pollutants] which results in decreased expression of SRGAP3 mRNA (PMID 38245732)
- [the compound results in increased abundance of Air Pollutants] which results in increased expression of SRGAP3-AS2 mRNA (PMID 38245732)
- [the compound results in increased abundance of Air Pollutants] which results in decreased expression of SRGN mRNA (PMID 38245732)
- [the compound results in increased abundance of Air Pollutants] which results in increased expression of SRP68 mRNA (PMID 38245732)
- [the compound results in increased abundance of Air Pollutants] which results in decreased expression of SRP72 mRNA (PMID 38245732)
- [[Coal results in increased abundance of the compound] which results in increased abundance of Air Pollutants] which results in decreased expression of SRR mRNA (PMID 26468118)
- [the compound results in increased abundance of Air Pollutants] which results in decreased expression of SRSF7 mRNA (PMID 38245732)
- [the compound results in increased abundance of Air Pollutants] which results in decreased expression of SSBP1 mRNA (PMID 38245732)
- [the compound results in increased abundance of Air Pollutants] which results in increased expression of SSBP4 mRNA (PMID 38245732)
- Decitabine inhibits the reaction [the compound results in decreased expression of SSX3 mRNA] (PMID 21095227)
- [the compound results in increased abundance of Air Pollutants] which results in decreased expression of ST3GAL5 mRNA (PMID 38245732)
- Decitabine inhibits the reaction [the compound results in decreased expression of ST3GAL6 mRNA] (PMID 21095227)
- [the compound results in increased abundance of Air Pollutants] which results in increased expression of ST3GAL6 mRNA (PMID 38245732)
- Decitabine inhibits the reaction [the compound results in decreased expression of STARD4 mRNA] (PMID 21095227)
- [the compound results in increased abundance of Air Pollutants] which results in decreased expression of STARD7 mRNA (PMID 38245732)
- [the compound results in increased abundance of Air Pollutants] which results in decreased expression of STAT1 mRNA (PMID 38245732)
- [the compound results in increased abundance of Air Pollutants] which results in decreased expression of STEAP1 mRNA (PMID 38245732)
- [the compound results in increased abundance of Air Pollutants] which results in increased expression of STIMATE-MUSTN1 mRNA (PMID 38245732)
- [the compound results in increased abundance of Air Pollutants] which results in increased expression of STIP1 mRNA (PMID 38245732)
- [the compound results in increased abundance of Air Pollutants] which results in increased expression of STK16 mRNA (PMID 38245732)
- [the compound results in increased abundance of Air Pollutants] which results in decreased expression of STK17A mRNA (PMID 38245732)
- [the compound results in increased abundance of Air Pollutants] which results in increased expression of STK33 mRNA (PMID 38245732)
- [the compound results in increased abundance of Air Pollutants] which results in increased expression of STMND1 mRNA (PMID 38245732)
- [the compound results in increased abundance of Air Pollutants] which results in increased expression of STOML3 mRNA (PMID 38245732)
- [[Coal results in increased abundance of the compound] which results in increased abundance of Air Pollutants] which results in decreased expression of STON2 mRNA (PMID 26468118)
- [the compound results in increased abundance of Air Pollutants] which results in increased expression of STOX1 mRNA (PMID 38245732)
- [the compound results in increased abundance of Air Pollutants] which results in increased expression of STRBP mRNA (PMID 38245732)
- [the compound results in increased abundance of Air Pollutants] which results in decreased expression of STT3B mRNA (PMID 38245732)
- [the compound results in increased abundance of Air Pollutants] which results in decreased expression of STX16 mRNA (PMID 38245732)
- [the compound results in increased abundance of Air Pollutants] which results in increased expression of STXBP2 mRNA (PMID 38245732)
- Decitabine inhibits the reaction [the compound results in decreased expression of STXBP6 mRNA] (PMID 21095227)

Compound: Smoke (MeSH D012906)
